Curated chemical-gene interactions, Comparative Toxicogenomics Database
Organism: organism not stated

The compound results in increased expression of mRNA:
- NCOA2, NR3C1 (PMID 15557560)
- SGK1 (PMID 19707557)

The compound results in increased expression of:
- CYP3A2 (PMID 15890479)
- VEGFA (PMID 11886167)

The compound affects the localization of protein:
- GNB2, NR3C1 (PMID 15955845)

The compound results in decreased expression of mRNA:
- NOS2 (PMID 10210152)

The compound results in decreased expression of protein:
- NOS2 (PMID 10632965)

The compound binds to protein:
- NR1I2 (PMID 22429928)

The compound results in increased activity of protein:
- NR3C1 (PMID 22227104)

Interactions in context:
- the compound inhibits the reaction [TNF results in decreased expression of BCL2 protein] (PMID 12054739)
- CARM1 protein inhibits the reaction [sodium arsenite inhibits the reaction [the compound results in increased expression of SGK1 mRNA]] (PMID 19707557)
- 2-(2-amino-3-methoxyphenyl)-4H-1-benzopyran-4-one promotes the reaction [2-amino-1-methyl-6-phenylimidazo(4,5-b)pyridine promotes the reaction [[the compound co-treated with INS protein co-treated with PRL protein] results in increased expression of CTNNB1 mRNA]] (PMID 11751460)
- [[2-amino-1-methyl-6-phenylimidazo(4,5-b)pyridine co-treated with [the compound co-treated with INS protein co-treated with PRL protein]] results in increased activity of STAT5A protein] which results in increased expression of CTNNB1 mRNA (PMID 11751460)
- [[2-amino-1-methyl-6-phenylimidazo(4,5-b)pyridine co-treated with [the compound co-treated with INS protein co-treated with PRL protein]] results in increased expression of STAT5A protein modified form] which results in increased expression of CTNNB1 mRNA (PMID 11751460)
- 2-amino-1-methyl-6-phenylimidazo(4,5-b)pyridine promotes the reaction [[the compound co-treated with INS protein co-treated with PRL protein] results in increased expression of CTNNB1 mRNA] (PMID 11751460)
- [alpha-cyano-(3,4-dihydroxy)-N-benzylcinnamide results in decreased activity of JAK2 protein] inhibits the reaction [2-amino-1-methyl-6-phenylimidazo(4,5-b)pyridine promotes the reaction [[the compound co-treated with INS protein co-treated with PRL protein] results in increased expression of CTNNB1 mRNA]] (PMID 11751460)
- [alpha-cyano-(3,4-dihydroxy)-N-benzylcinnamide results in decreased activity of JAK2 protein] inhibits the reaction [[the compound co-treated with INS protein co-treated with PRL protein] results in increased expression of CTNNB1 mRNA] (PMID 11751460)
- [the compound co-treated with INS protein co-treated with PRL protein] results in increased expression of CTNNB1 mRNA (PMID 11751460)
- Mifepristone inhibits the reaction [the compound inhibits the reaction [Methylcholanthrene results in increased expression of CYP1A1 mRNA]] (PMID 24091107)
- the compound promotes the reaction [CYP3A4 protein results in increased hydroxylation of Testosterone] (PMID 21964476)
- the compound promotes the reaction [CYP3A4 protein results in increased susceptibility to 3-(3,5-dichlorophenyl)-2,4-thiazolidinedione] (PMID 21964476)
- the compound promotes the reaction [[Diethylhexyl Phthalate co-treated with NR1I2 protein] results in increased expression of CYP3A4 mRNA] (PMID 18332045)
- the compound promotes the reaction [[mono-(2-ethylhexyl)phthalate co-treated with NR1I2 protein] results in increased expression of CYP3A4 mRNA] (PMID 18332045)
- Mifepristone inhibits the reaction [the compound promotes the reaction [[Diethylhexyl Phthalate co-treated with NR1I2 protein] results in increased expression of CYP3A4 mRNA]] (PMID 18332045)
- Mifepristone inhibits the reaction [the compound promotes the reaction [[mono-(2-ethylhexyl)phthalate co-treated with NR1I2 protein] results in increased expression of CYP3A4 mRNA]] (PMID 18332045)
- NR3C1 mRNA affects the reaction [the compound promotes the reaction [[Diethylhexyl Phthalate co-treated with NR1I2 protein] results in increased expression of CYP3A4 mRNA]] (PMID 18332045)
- the compound promotes the reaction [PPARG protein binds to FABP4 enhancer] (PMID 28437481)
- [the compound results in increased activity of NR3C1 protein] which results in increased expression of FABP4 mRNA (PMID 26018136)
- HSD11B2 protein results in increased oxidation of the compound (PMID 16857225)
- the compound binds to and affects the activity of NR1I2 protein (PMID 15683829)
- the compound binds to and results in increased activity of NR1I2 protein (PMID 18094037)
- NR3C1 protein alternative form inhibits the reaction [the compound results in increased expression of NR1I2 mRNA] (PMID 20599767)
- butylparaben promotes the reaction [the compound results in increased expression of NR3C1 mRNA] (PMID 22956630)
- the compound binds to and results in increased activity of NR3C1 protein (PMID 14673132, 15963473, 18094037)
- Mifepristone inhibits the reaction [the compound results in increased activity of NR3C1 protein] (PMID 26018136)
- sodium arsenite inhibits the reaction [the compound results in increased expression of SGK1 mRNA] (PMID 19707557)

Effects on cell and tissue processes:
- [the compound co-treated with 1-Methyl-3-isobutylxanthine co-treated with INS protein] results in increased adipose tissue development, in Adipocytes (PMID 16197920)
- rhodostomin inhibits the reaction [[the compound co-treated with 1-Methyl-3-isobutylxanthine co-treated with INS] results in increased adipose tissue development], in Adipocytes (PMID 16197920)
- the compound affects apoptotic cell clearance, in Phagocytes, Cells, Cultured (PMID 4044663)
- the compound affects apoptotic cell clearance, in Peritoneum, Macrophages, Cells, Cultured (PMID 4044663)
- the compound inhibits the reaction [TNF protein results in increased apoptotic process], in Granulosa Cells, Cells, Cultured (PMID 12054739)
- the compound results in increased apoptotic process, in Fetus, Epiphyses, Chondrocytes (PMID 27608943)
- the compound results in increased apoptotic process, in Fetus, Cartilage, Articular, Chondrocytes (PMID 27608943)
- the compound results in decreased bone growth, in Growth Plate, Chondrocytes (PMID 27608943)
- the compound results in increased cell chemotaxis, in Myeloid Cells, Cell Line, Tumor (PMID 296588)
- the compound promotes the reaction [APP protein results in increased cell death], in Hippocampus, Cell Line (PMID 18395440)
- the compound results in increased cell death, in Fibroblasts, Cell Line (PMID 17301371)
- Melatonin inhibits the reaction [the compound promotes the reaction [APP protein results in increased cell death]], in Hippocampus, Cell Line (PMID 18395440)
- the compound results in increased cell differentiation, in Myeloid Progenitor Cells (PMID 4044663)
- the compound inhibits the reaction [[Chenodeoxycholic Acid results in increased abundance of Dinoprostone] which results in decreased cell population proliferation], in Dermis, Fibroblasts (PMID 16687473)
- the compound inhibits the reaction [[Chenodeoxycholic Acid results in increased expression of PTGS2 protein] which results in decreased cell population proliferation], in Dermis, Fibroblasts (PMID 16687473)
- the compound results in decreased cell population proliferation, in Myeloid Progenitor Cells (PMID 4044663)
- the compound results in increased chondrocyte development, in Mesenchymal Stem Cells (PMID 27608943)
- the compound results in decreased linoleate 13S-lipoxygenase activity, in Erythrocytes, Cell Membrane (PMID 34116102)
- the compound results in increased lipid biosynthetic process, in Fetus, Hepatocytes, Cells, Cultured (PMID 2667643)
- the compound promotes the reaction [Epinephrine results in increased lipid catabolic process], in Adipose Tissue (PMID 165365)
- the compound affects monoatomic ion transport (PMID 10942727)

Compound: Dexamethasone (MeSH D003907)
